(15S)-hydroperoxy-(5Z,8Z,11Z,13E,17Z)-eicosapentaenoate = ectocarpin C
Rhea reaction RHEA:75619

Left side:
- (15S)-hydroperoxy-(5Z,8Z,11Z,13E,17Z)-eicosapentaenoate [(5Z,8Z,11Z,13E,15S,17Z)-15-hydroperoxy-5,8,11,13,17-eicosapentaenoate(1−)]: CHEBI:194369; formula C20H29O4, charge -1; SMILES CC/C=C\C[C@@H](/C=C/C=C\C/C=C\C/C=C\CCCC(=O)[O-])OO
Right side:
- ectocarpin C [ectocarpin C(1−)]: CHEBI:194364; formula C20H29O4, charge -1; SMILES CC[C@H](O)[C@@H]1C[C@@H]2O[C@@H]2[C@H]1/C=C\C/C=C\C/C=C\CCCC(=O)[O-]
Reaction SMILES (left to right): CC/C=C\C[C@@H](/C=C/C=C\C/C=C\C/C=C\CCCC(=O)[O-])OO>>[H][C@@]1([C@@H](O)CC)C[C@@H]2O[C@@H]2[C@H]1/C=C\C/C=C\C/C=C\CCCC(=O)[O-]
Status: approved, chemically balanced.

Enzymes curated in Swiss-Prot (1 proteins, 1 organisms):
- Ectocarpus siliculosus (Brown alga) (Conferva siliculosa): HPB, Hydroperoxide bicyclase CYP5164A3, mitochondrial (D8LQS7; physiological direction left-to-right; experimental; PMID:35835431)

Literature: PMID:35835431
